2-oxoglutarate dehydrogenase-like, mitochondrial (ogdhl, UniProt Q68EW0); also called 2-oxoglutarate dehydrogenase complex component E1-like, Alpha-ketoglutarate dehydrogenase-like, OGDC-E1-like

Organism: Saccharomyces cerevisiae S288C
EC: 1.2.4.2
General function: tricarboxylic acid cycle

Pathways
Citric Acid Cycle (PW000952)

Gene Ontology
Function: tricarboxylic acid cycle; metal ion binding; mitochondrial matrix; thiamine pyrophosphate binding; oxoglutarate dehydrogenase (succinyl-transferring) activity; glycolytic process